MNXR154698: L-ARABINOSE-1-DEHYDROGENASE-RXN

Reaction: L-arabinono-1,4-lactone + NADH = aldehydo-L-arabinose + NAD(+)
Not balanced or not checked.

The same reaction in each source database:
- BiGG ARABD (L-ARABINOSE-1-DEHYDROGENASE-RXN): L-Arabinose + Nicotinamide adenine dinucleotide = H+ + Nicotinamide adenine dinucleotide - reduced + L-arabinono-1,4-lactone
